tamarixetin
Rattus norvegicus, Comparative Toxicogenomics Database, MeSH C508967

Effects on cell and tissue processes:
- tamarixetin inhibits the reaction [Quercetin inhibits the reaction [Hydrogen Peroxide results in increased cellular response to DNA damage stimulus]], in Myoblasts, Cardiac, Cell Line (PMID 17045724)
- tamarixetin inhibits the reaction [Hydrogen Peroxide results in increased reactive oxygen species biosynthetic process], in Myoblasts, Cardiac, Cell Line (PMID 17045724)
